Organism: Mus musculus

Ligands in cell-cell communication lists:
Col2a1 (Collagen alpha-1(II) chain): listed by OmniPath ligrecextra

Receptor: Q8VGI2